CCNC: innate immunity interactions
Curated in InnateDB. Organism: Homo sapiens.

IRF4 interacts with CCNC (physical association; CCNC dna). chromatin immunoprecipitation assays, B cell, myeloma cell line, PMID 18568025